Text mining of the figure suggests these Homo sapiens genes: APC, PROC, CTNNB1, GSK3A, GSK3B, BTRC, CSNK1A1, KRT1, CSNK1A1L, AXIN1, AXIN2, HNF4A

Caption: Schematic illustrating the negative regulation of the canonical Wnt signaling pathway by the cytoplasmic APC protein. The shift from the inactive state ‘1’ to the active state ‘2’ is determined by the nuclear buildup of β-catenin, a crucial factor. Once present in significant amounts within the nucleus, β-catenin interacts with TCF/LEF family transcription factors, leading to alterations in gene transcription. The active state ‘2’ of the Wnt signaling pathway is a distinguishing trait of colorectal cancer cells, facilitating a proliferative and survival-friendly milieu for cancer cells. GSK-3β, glycogen synthase kinase 3β; CK1, casein kinase 1; TCF, transcription factor; LEF, lymphoid enhancer-binding factor; β-TrCP, β-transducin repeat-containing protein
Paper: Mechanism of APC truncation involved in colorectal cancer tumorigenesis (Review). Tuya Wang, et al. Oncol Lett. 2025 Jan;29(1). PMC11544694, F2
Pathway figure: Schematic illustrating the negative regulation of the canonical Wnt signaling pathway by the cytoplasmic APC protein
